# TTBK1
Organism: Homo sapiens

Complexes listed under this subunit:
- TTBK1 x2 [PDB; PDB:7jxy, PDB:4btm, PDB:4btj, PDB:7qhw]